Pathway figure: Resveratrol downregulates inflammatory pathway activated by lymphotoxin A (TNFB) in articular chondrocytes: Comparison with TNFA
Paper: Resveratrol downregulates inflammatory pathway activated by lymphotoxin α (TNF-β) in articular chondrocytes: Comparison with TNF-α. Constanze Buhrmann, et al. PLoS One. 2017;12(11):e0186993. PMC5667866, F10
Automatic matches of the figure's words to Homo sapiens gene names (unchecked): LTA, SOX9, SIRT1

Caption: . Schematic diagram illustrating TNF-β-induced up-regulation of pro-inflammatory, apoptotic signaling and suppression of cell viability, chondrogenic markers modulated by resveratrol-Sirt1 signaling pathways.
